Reactions with no subsystem in an organism that the file does not name (part 1 of 2)
Subsystem of Published model iTL885, a genome-scale metabolic model of an organism that the file does not name. It holds 822 reactions and 659 genes.

reaction | equation | compartment | EC | gene rule | PMID
SS0003 | DALA + H2O + O2 <-> H2O2 + NH3 + PYR | cytoplasm | - | PICST_57912 | -
SS0093 | ASPSA + PYR -> DHDP + 2 H2O + H | cytoplasm | - | PICST_64442 | -
SS0259 | ATP + HCO3 + PYR -> ADP + H + OAA + PI | cytoplasm | - | PICST_90975 | -
SS0001 | AKG + ASP <-> GLU + OAA | cytoplasm | - | PICST_66059 | -
SS0008 | ATP + GLU -> ADP + GLUP | cytoplasm | - | PICST_29301 | -
SS0009 | GLUP + H + NADPH -> GLUGSAL + NADP + PI | cytoplasm | - | PICST_90997 | -
SS0010 | GLUGSAL <-> H2O + H + P5C | cytoplasm | - | - | -
SS0012 | 2 H + NADPH + P5C -> NADP + PRO | cytoplasm | - | PICST_35750 | -
SS1240 | 0.6107 13GLUCAN + 0.4735 ALA + 0.0444 AMP + 0.1821 ARG + 0.1511 ASN + 0.1566 ASP + 44.4 ATP + 0.4528 CHIT + 0.0388 CMP + 1e-06 COA + 0.0511 CYS + 0.0112 DAMP + 0.0084 DCMP + 0.0084 DGMP + 0.0112 DTMP + 0.0007 EPST + 0.056 ERGOST + 1e-06 FAD + 0.0007 FEST + 0.1817 GLN + 0.319 GLU + 0.2714 GLYCOGEN + 0.4724 GLY + 0.0361 GMP + 44.4 H2O + 0.1005 HIS + 0.1454 ILE + 0.2451 LEU + 0.0002 LNST + 0.2624 LYS + 0.7156 MANNAN + 0.0559 MET + 9.107e-05 PA + 0.000255 PC + 4.1e-05 PE + 0.1147 PHE + 1.5e-05 PINS + 0.1592 PRO + 7.56e-05 PS + 1e-06 RGT + 1e-06 RIBFLAV + 0.233 SER + 0.02 SLF + 1e-06 THF + 1e-06 THMTP + 0.1809 THR + 0.076 TRE + 0.0248 TRP + 0.0741 TYR + 0.0522 UMP + 0.2201 VAL + 0.0022 ZYMST -> 44.4 ADP + 44.4 H + 44.4 PI | cytoplasm | - | - | -
SS0024 | GLUP + H + NADH -> GLUGSAL + NAD + PI | cytoplasm | - | PICST_90997 | -
SS0015 | ACCOA + GLU -> COA + H + NAGLU | cytoplasm | - | PICST_51037 or PICST_76181 | -
SS0046 | ATP + CYS + GLU -> ADP + GC + H + PI | cytoplasm | - | PICST_62151 | -
SS0049 | ATP + GC + GLY -> ADP + H + PI + RGT | cytoplasm | - | PICST_43206 | -
SS0048 | H2O2 + 2 RGT <-> 2 H2O + OGT | cytoplasm | - | PICST_52875 or PICST_78456 | -
SS0047 | H + NADPH + OGT -> NADP + 2 RGT | cytoplasm | - | PICST_40145 or PICST_42900 | -
SS0050 | ALA + RGT -> ALAGLY + CGLY | cytoplasm | - | PICST_58626 or PICST_78698 | -
SS0096 | ALAGLY + H -> 5OXOPRO + ALA | cytoplasm | - | - | -
SS0051 | 5OXOPRO + ATP + 2 H2O <-> ADP + GLU + PI | cytoplasm | - | PICST_81320 or PICST_29736 or PICST_86944 | -
SS0055 | GLU + PHP -> 3PSER + AKG | cytoplasm | - | PICST_36392 | -
SS0056 | 3PSER + H2O -> PI + SER | cytoplasm | - | PICST_40365 | -
SS0042 | ACCOA + SER -> ASER + COA | cytoplasm | - | PICST_48738 | -
SS0793 | ASER + H2S -> AC + CYS + H | cytoplasm | - | PICST_30734 or PICST_59891 | -
SS0213 | AC + ATP + COA -> ACCOA + AMP + PPI | cytoplasm | - | PICST_79135 or PICST_89873 | -
SS0005 | ACCOA + CAR -> ACAR + COA | cytoplasm | - | PICST_68034 | -
SS0139 | ACCOA + SPRMD -> COA + H + NSPRD | cytoplasm | - | - | -
SS0602 | H2O + NSPRD + O2 -> APROA + APRUT + H2O2 | cytoplasm | - | PICST_28515 | -
SS0600 | APROA + H2O + NAD -> BALA + 2 H + NADH | cytoplasm | - | PICST_68558 or PICST_29079 or PICST_31312 | -
SS0608 | ATP + BALA + PANT -> AMP + H + PNTO + PPI | cytoplasm | - | PICST_57860 | -
SS0609 | ATP + PNTO -> 4PPNTO + ADP + H | cytoplasm | - | PICST_57761 | -
SS0611 | 4PPNTO + CTP + CYS -> 4PPNCYS + CMP + H + PPI | cytoplasm | - | PICST_54534 | -
SS0610 | 4PPNCYS + H -> 4PPNTE + CO2 | cytoplasm | - | PICST_62046 | -
SS0612 | 4PPNTE + ATP + H -> DPCOA + PPI | cytoplasm | - | PICST_46142 | -
SS0605 | ATP + DPCOA -> ADP + COA + H | cytoplasm | - | PICST_41000 | -
SS0097 | APRUT + H2O + O2 -> H2O2 + N4ABUTN + NH3 | cytoplasm | - | - | -
SS0098 | H2O + N4ABUTN + NAD -> 4AABUTN + 2 H + NADH | cytoplasm | - | - | -
SS0099 | 4AABUTN + H2O -> AC + GABA | cytoplasm | - | - | -
SS0254 | AKG + GABA <-> GLU + SUCCSAL | cytoplasm | - | PICST_46781 or PICST_54153 | -
SS0074 | ATP + GLU + NH3 -> ADP + GLN + H + PI | cytoplasm | - | PICST_68474 | -
SS0073 | F6P + GLN -> GA6P + GLU | cytoplasm | - | PICST_67692 | -
SS0237 | ACCOA + GA6P <-> COA + H + NAGA6P | cytoplasm | - | PICST_77083 | -
SS0238 | NAGA6P <-> NAGA1P | cytoplasm | - | PICST_81149 | -
SS0239 | H + NAGA1P + UTP <-> PPI + UDPNAG | cytoplasm | - | PICST_61206 | -
SS0240 | UDPNAG -> CHIT + H + UDP | cytoplasm | - | PICST_29105 or PICST_29807 or PICST_42812 or PICST_51281 or PICST_65597 | -
SS0242 | CHIT + H2O -> NAG | cytoplasm | - | PICST_31390 or PICST_48142 or PICST_68871 or PICST_91537 or PICST_77156 or PICST_32069 | -
SS0232 | ATP + NAG -> ADP + H + NAGA6P | cytoplasm | - | PICST_32526 | -
SS0241 | H2O + NAGA6P -> AC + GA6P | cytoplasm | - | PICST_48829 | -
SS0245 | GA6P + H2O -> F6P + NH3 | cytoplasm | - | PICST_62706 | -
SS0191 | GA3P + S7P <-> E4P + F6P | cytoplasm | - | PICST_74289 | -
SS0100 | E4P + H2O + PEP -> 3DDAH7P + PI | cytoplasm | - | PICST_80434 or PICST_83093 | -
SS0107 | 3DDAH7P -> DQT + PI | cytoplasm | - | PICST_89141 | -
SS0108 | DQT -> DHSK + H2O | cytoplasm | - | PICST_62322 | -
SS0115 | DHSK + H + NADPH -> NADP + SME | cytoplasm | - | PICST_89141 | -
SS0121 | ATP + SME -> ADP + H + SME5P | cytoplasm | - | PICST_89141 | -
SS0120 | PEP + SME5P -> 3PSME + PI | cytoplasm | - | PICST_89141 | -
SS0106 | 3PSME -> CHOR + PI | cytoplasm | - | PICST_90939 or PICST_89141 | -
SS0075 | CHOR + GLN -> AN + GLU + H + PYR | cytoplasm | - | (PICST_74393 and PICST_91065) or (PICST_85710 and PICST_91065) | -
SS0104 | AN + PRPP -> NPRAN + PPI | cytoplasm | - | PICST_34016 | -
SS0114 | NPRAN -> CPAD5P | cytoplasm | - | PICST_38245 | -
SS0110 | CPAD5P + H -> CO2 + H2O + IGP | cytoplasm | - | PICST_91065 | -
SS0116 | IGP + SER -> GA3P + H2O + TRP | cytoplasm | - | PICST_69669 | -
SS0192 | R5P + XUL5P <-> GA3P + S7P | cytoplasm | - | PICST_53327 or PICST_67105 | -
SS0193 | E4P + XUL5P <-> F6P + GA3P | cytoplasm | - | PICST_53327 or PICST_67105 | -
SS0198 | G6P <-> F6P | cytoplasm | - | PICST_84923 | -
SS0199 | ATP + F6P -> ADP + FDP + H | cytoplasm | - | PICST_66973 and PICST_70563 | -
SS0200 | FDP -> DHAP + GA3P | cytoplasm | - | PICST_85951 | -
SS0201 | DHAP <-> GA3P | cytoplasm | - | PICST_91105 | -
SS0202 | GA3P + NAD + PI <-> 13PDG + H + NADH | cytoplasm | - | PICST_76518 or PICST_85794 or PICST_87252 or PICST_33614 | -
SS0203 | 3PG + ATP <-> 13PDG + ADP | cytoplasm | - | PICST_78267 | -
SS0251 | FALD + XUL5P <-> GA3P + GLYN | cytoplasm | - | PICST_53327 | -
SS0639 | GA3P + GLN + R5P -> GLU + PL5P | cytoplasm | - | PICST_57750 or PICST_57121 | -
SS0089 | AMASA + GLU + H + NADPH <-> H2O + NADP + SACP | cytoplasm | - | PICST_70210 | -
SS0090 | H2O + NAD + SACP <-> AKG + H + LYS + NADH | cytoplasm | - | PICST_86170 | -
SS0027 | AKG + ORN -> GLUGSAL + GLU | cytoplasm | - | PICST_77538 | -
SS0091 | GLU + OAP <-> AKG + AMA | cytoplasm | - | PICST_66767 | -
SS0045 | AKG + O2 + TAUR -> AMACTD + CO2 + H2SO3 + SUCC | cytoplasm | - | PICST_34605 or PICST_39554 | -
SS0036 | AMACTD + H2O + NAD -> GLY + H + NADH | cytoplasm | - | - | -
SS0057 | SER + THF <-> GLY + H2O + METTHF | cytoplasm | - | PICST_67292 | -
SS0070 | ACAL + GLY -> THR | cytoplasm | - | PICST_71203 or PICST_74130 | -
SS0071 | THR -> NH3 + OBUT | cytoplasm | - | PICST_83915 | -
SS0044 | H2O + SUCCHOMO <-> H + NH3 + OBUT + SUCC | cytoplasm | - | PICST_36608 or PICST_59680 | -
SS0652 | CYS + GLY + H + OAHSER + XUL5P -> AC + CO2 + GABA + 3 H2O + NH3 + PYR + THZP | cytoplasm | - | PICST_50942 | -
SS0305 | KDR <-> H + LLALD + PYR | cytoplasm | - | PICST_64442 | -
SS0284 | LLALD + NAD <-> H + LLAC + NADH | cytoplasm | - | - | -
SS0306 | H2O + LLALD + NAD -> 2 H + LLAC + NADH | cytoplasm | - | PICST_60847 | -
SS0308 | H + PYR -> ACAL + CO2 | cytoplasm | - | PICST_64926 or PICST_86443 or PICST_15404 | -
SS0208 | ACAL + H + NADH -> ETH + NAD | cytoplasm | - | PICST_68558 or PICST_29079 or PICST_31312 | -
SS0209 | ETH + NADP -> ACAL + H + NADPH | cytoplasm | - | PICST_27980 | - Closed in the default model.
SS0211 | ACAL + H2O + NADP -> AC + 2 H + NADPH | cytoplasm | - | PICST_63844 or PICST_80168 | -
SS0678 | DR5P <-> ACAL + GA3P | cytoplasm | - | - | -
SS0658 | AHMPP + H + THZP -> PPI + THMP | cytoplasm | - | PICST_77822 | -
SS0651 | H2O + THMP -> PI + THM | cytoplasm | - | PICST_74933 or PICST_82137 | -
SS0654 | ATP + THM -> AMP + H + TPP | cytoplasm | - | PICST_46967 or PICST_59866 | -
SS0650 | 2 H2O + TPP -> H + 2 PI + THM | cytoplasm | - | PICST_74933 or PICST_82137 or PICST_72696 | -
SS0656 | H2O + THM -> AHM + H + THZ | cytoplasm | - | PICST_70077 | -
SS0648 | AHM + ATP -> ADP + AHMP + H | cytoplasm | - | PICST_70077 | -
SS0649 | AHMP + ATP -> ADP + AHMPP | cytoplasm | - | PICST_70077 | -
SS0647 | ATP + THZ -> ADP + H + THZP | cytoplasm | - | PICST_77822 | -
SS0655 | ATP + TPP -> ADP + THMTP | cytoplasm | - | PICST_46967 or PICST_59866 | -
SS0657 | ATP + THMP <-> ADP + TPP | cytoplasm | - | - | -
SS0653 | CYS + GLY + H + OAHSER + R5P -> AC + CO2 + GABA + 3 H2O + NH3 + PYR + THZP | cytoplasm | - | PICST_50942 | -
SS0744 | ATP + GLY + PRAM <-> ADP + GAR + H + PI | cytoplasm | - | PICST_78660 | -
SS0704 | 10FTHF + GAR -> FGAR + H + THF | cytoplasm | - | PICST_34864 | -
SS0747 | ATP + FGAR + GLN + H2O -> ADP + FGAM + GLU + H + PI | cytoplasm | - | PICST_75569 | -
SS0745 | ATP + FGAM -> ADP + AIR + 2 H + PI | cytoplasm | - | PICST_78660 | -
SS0646 | AIR + 2 H -> AHM + GLAL + PI | cytoplasm | - | - | -
SS0696 | AIR + CO2 <-> CAIR + H | cytoplasm | - | PICST_81265 | -
SS0746 | ASP + ATP + CAIR <-> ADP + H + PI + SAICAR | cytoplasm | - | PICST_49451 | -
SS0693 | SAICAR <-> AICAR + FUM | cytoplasm | - | PICST_84718 | -
SS0695 | 10FTHF + AICAR <-> PRFICA + THF | cytoplasm | - | PICST_68505 | -
SS0711 | H2O + IMP <-> PRFICA | cytoplasm | - | PICST_68505 | -
SS0569 | ATP + FOR + THF -> 10FTHF + ADP + PI | cytoplasm | - | PICST_88119 | -
SS0572 | H2O + METHF <-> 10FTHF + H | cytoplasm | - | PICST_88119 | -
SS0579 | ATP + GLU + THF <-> ADP + H + PI + THFG | cytoplasm | - | PICST_47181 or PICST_71737 | -
SS0022 | ARGSUCC <-> ARG + FUM | cytoplasm | - | PICST_62615 | -
SS0021 | ARG + H2O -> ORN + UREA | cytoplasm | - | PICST_78364 | -
SS0025 | CAP + ORN -> CITR + H + PI | cytoplasm | - | PICST_35868 | -
SS0023 | ASP + ATP + CITR <-> AMP + ARGSUCC + H + PPI | cytoplasm | - | PICST_34492 | -
SS0026 | H + ORN -> CO2 + PTRSC | cytoplasm | - | PICST_90612 | -
SS0029 | DSAM + PTRSC -> 5MTA + H + SPRMD | cytoplasm | - | PICST_84352 or PICST_40259 | -
SS0040 | 5MTA + PI -> 5THR1P + AD | cytoplasm | - | PICST_65182 | -
SS0659 | AD + H2O + H -> HYXN + NH3 | cytoplasm | - | PICST_59156 | -
SS0670 | INS + PI <-> HYXN + R1P | cytoplasm | - | - | -
SS0671 | DIN + PI <-> DR1P + HYXN | cytoplasm | - | - | -
SS0663 | DU + PI <-> DR1P + URA | cytoplasm | - | - | -
SS0667 | DA + PI <-> AD + DR1P | cytoplasm | - | - | -
SS0666 | ADN + PI <-> AD + R1P | cytoplasm | - | - | -
SS0691 | AD + PRPP -> AMP + PPI | cytoplasm | - | PICST_29461 | -
SS0219 | R1P <-> R5P | cytoplasm | - | PICST_77218 or PICST_91072 | -
SS0188 | ATP + R5P <-> AMP + H + PRPP | cytoplasm | - | PICST_34307 or PICST_65580 or PICST_66107 or PICST_78248 | -
SS0077 | ATP + PRPP -> PPI + PRBATP | cytoplasm | - | PICST_67165 | -
SS0083 | H2O + PRBATP -> H + PPI + PRBAMP | cytoplasm | - | PICST_89228 | -
SS0082 | H2O + PRBAMP -> PRFP | cytoplasm | - | PICST_89228 | -
SS0084 | PRFP -> PRLP | cytoplasm | - | PICST_34105 | -
SS0080 | GLN + PRLP -> AICAR + DIMGP + GLU + H | cytoplasm | - | PICST_65481 | -
SS0081 | DIMGP -> H2O + IMACP | cytoplasm | - | PICST_89976 | -
SS0109 | GLU + IMACP -> AKG + HISOLP | cytoplasm | - | PICST_44612 | -
SS0111 | AKG + PHE <-> GLU + PHPYR | cytoplasm | - | PICST_66767 or PICST_34099 | -
SS0117 | AKG + TYR <-> 4HPP + GLU | cytoplasm | - | PICST_66059 | -
SS0118 | 4HPP + GLU -> AKG + TYR | cytoplasm | - | PICST_66767 or PICST_34099 | -
SS0123 | AKG + TRP <-> GLU + INDPYR | cytoplasm | - | PICST_66767 or PICST_34099 | -
SS0143 | AKG + VAL <-> GLU + OMVAL | cytoplasm | - | PICST_84005 | -
SS0150 | 4MOP + GLU <-> AKG + LEU | cytoplasm | - | PICST_84005 | -
SS0156 | AKG + ILE <-> 3MOP + GLU | cytoplasm | - | PICST_84005 | -
SS0161 | 3MOP + COA + NAD <-> CO2 + MBCOA + NADH | cytoplasm | - | PICST_70031 | -
SS0159 | FAD + H + MBCOA <-> FADH2 + MBECOA | cytoplasm | - | PICST_33103 | -
SS0158 | H2O + MBECOA <-> HMCOA | cytoplasm | - | PICST_30193 or PICST_32846 | -
SS0166 | HMCOA + NAD <-> H + MAACOA + NADH | cytoplasm | - | PICST_31190 | -
SS0164 | COA + MAACOA <-> ACCOA + PPCOA | cytoplasm | - | PICST_31707 | -
SS0140 | ACCOA + SPRM -> COA + H + NSPRM | cytoplasm | - | - | -
SS0603 | H2O + NSPRM + O2 -> APROA + H2O2 + NSPRD | cytoplasm | - | PICST_28515 | -
SS0257 | COA + H3MCOA + H <-> AACCOA + ACCOA + H2O | cytoplasm | - | PICST_83020 | -
SS0260 | ACCOA + H2O + OAA -> CIT + COA + H | cytoplasm | - | PICST_85554 | -
SS0309 | ACCOA + H2O + OMVAL -> COA + H + IPPMAL | cytoplasm | - | PICST_89189 | -
SS0145 | H2O + PPMAL <-> IPPMAL | cytoplasm | - | PICST_68659 | -
SS0311 | ACCOA + H2O -> AC + COA + H | cytoplasm | - | PICST_78208 | -
SS0316 | ACCOA + GLX + H2O -> COA + H + MAL | cytoplasm | - | PICST_53620 or PICST_90814 | -
SS0271 | MAL + NAD <-> H + NADH + OAA | cytoplasm | - | PICST_89732 | -
SS0215 | ATP + OAA -> ADP + CO2 + PEP | cytoplasm | - | PICST_71471 | -
SS0205 | 2PG <-> H2O + PEP | cytoplasm | - | PICST_70720 | -
SS0206 | ADP + H + PEP -> ATP + PYR | cytoplasm | - | PICST_83166 | -
SS0342 | 2 ACCOA -> AACCOA + COA | cytoplasm | - | PICST_31707 | -
SS0344 | ACCOA + ATP + HCO3 <-> ADP + H + MALCOA + PI | cytoplasm | - | PICST_81158 | -
SS0391 | C120 + 3 H + MALCOA + 2 NADPH -> C140 + CO2 + COA + H2O + 2 NADP | cytoplasm | - | PICST_85125 and PICST_80966 | -
SS0359 | C140ACP + H2O <-> ACP + C140 + H | cytoplasm | - | PICST_85125 and PICST_80966 | -
SS0346 | ACCOA + ACP <-> ACACP + COA | cytoplasm | - | PICST_85125 and PICST_80966 | -
SS0349 | ACP + PPCOA <-> COA + PPACP | cytoplasm | - | PICST_85125 and PICST_80966 | -
SS0357 | C100ACP + H2O <-> ACP + C100 + H | cytoplasm | - | PICST_85125 and PICST_80966 | -
SS0358 | C120ACP + H2O <-> ACP + C120 + H | cytoplasm | - | PICST_85125 and PICST_80966 | -
SS0360 | C160ACP + H2O <-> ACP + C160 + H | cytoplasm | - | PICST_85125 and PICST_80966 | -
SS0361 | C161ACP + H2O <-> ACP + C161 + H | cytoplasm | - | PICST_85125 and PICST_80966 | -
SS0362 | C170ACP + H2O <-> ACP + C170 + H | cytoplasm | - | PICST_85125 and PICST_80966 | -
SS0363 | C171ACP + H2O <-> ACP + C171 + H | cytoplasm | - | PICST_85125 and PICST_80966 | -
SS0364 | C180ACP + H2O <-> ACP + C180 + H | cytoplasm | - | PICST_85125 and PICST_80966 | -
SS0365 | C181ACP + H2O <-> ACP + C181 + H | cytoplasm | - | PICST_85125 and PICST_80966 | -
SS0366 | C182ACP + H2O <-> ACP + C182 + H | cytoplasm | - | PICST_85125 and PICST_80966 | -
SS0367 | C183ACP + H2O <-> ACP + C183 + H | cytoplasm | - | PICST_85125 and PICST_80966 | -
SS0368 | C200ACP + H2O <-> ACP + C200 + H | cytoplasm | - | PICST_85125 and PICST_80966 | -
SS0369 | C205ACP + H2O <-> ACP + C205 + H | cytoplasm | - | PICST_85125 and PICST_80966 | -
SS0370 | C220ACP + H2O <-> ACP + C220 + H | cytoplasm | - | PICST_85125 and PICST_80966 | -
SS0371 | C240ACP + H2O <-> ACP + C240 + H | cytoplasm | - | PICST_85125 and PICST_80966 | -
SS0372 | C260ACP + H2O <-> ACP + C260 + H | cytoplasm | - | PICST_85125 and PICST_80966 | -
SS0373 | C80ACP + H2O <-> ACP + C80 + H | cytoplasm | - | PICST_85125 and PICST_80966 | -
SS0439 | C60ACP + H2O <-> ACP + C60 + H | cytoplasm | - | PICST_85125 and PICST_80966 | -
SS0440 | ATP + C60 + COA <-> AMP + C60COA + PPI | cytoplasm | - | PICST_35069 or PICST_55002 or PICST_65071 or PICST_89450 | -
SS0466 | C60COA + 2 COA + 2 H2O + 2 NAD + 2 O2 -> 3 ACCOA + 2 H2O2 + 2 H + 2 NADH | cytoplasm | - | PICST_54590 and PICST_55180 and PICST_79854 and PICST_30193 and PICST_32846 and PICST_75424 | -
SS0429 | ACCOA + 8 H + 3 MALCOA + 6 NADPH -> C80 + 3 CO2 + 4 COA + 2 H2O + 6 NADP | cytoplasm | - | PICST_85125 and PICST_80966 | -
SS0390 | ATP + C80 + COA <-> AMP + C80COA + PPI | cytoplasm | - | PICST_35069 or PICST_55002 or PICST_65071 or PICST_89450 | -
SS0436 | C80COA + 3 H + MALCOA + 2 NADPH -> C100COA + CO2 + COA + H2O + 2 NADP | cytoplasm | - | PICST_85125 and PICST_80966 | -
SS0374 | ATP + C100 + COA <-> AMP + C100COA + PPI | cytoplasm | - | PICST_35069 or PICST_55002 or PICST_65071 or PICST_89450 | -
SS0437 | C100COA + 3 H + MALCOA + 2 NADPH -> C120COA + CO2 + COA + H2O + 2 NADP | cytoplasm | - | PICST_85125 and PICST_80966 | -
SS0375 | ATP + C120 + COA <-> AMP + C120COA + PPI | cytoplasm | - | PICST_35069 or PICST_55002 or PICST_65071 or PICST_89450 | -
SS0393 | C120COA + 3 H + MALCOA + 2 NADPH -> C140COA + CO2 + COA + H2O + 2 NADP | cytoplasm | - | PICST_85125 and PICST_80966 | -
SS0376 | ATP + C140 + COA <-> AMP + C140COA + PPI | cytoplasm | - | PICST_35069 or PICST_55002 or PICST_65071 or PICST_89450 | -
SS0396 | C140COA + 3 H + MALCOA + 2 NADPH -> C160COA + CO2 + COA + H2O + 2 NADP | cytoplasm | - | PICST_85125 and PICST_80966 | -
SS0351 | C160COA + H + NADPH + O2 -> C161COA + 2 H2O + NADP | cytoplasm | - | PICST_70693 | -
SS0378 | ATP + C161 + COA <-> AMP + C161COA + PPI | cytoplasm | - | PICST_35069 or PICST_55002 or PICST_65071 or PICST_89450 | -
SS0448 | C161COA + 7 COA + 7 H2O + NADPH + 7 NAD + 7 O2 -> 8 ACCOA + 7 H2O2 + 6 H + 7 NADH + NADP | cytoplasm | - | PICST_54590 and PICST_55180 and PICST_79854 and PICST_30193 and PICST_32846 and PICST_75424 | -
SS0431 | ACCOA + 9 H + 3 MALCOA + 6 NADPH -> C80COA + 3 CO2 + 3 COA + 3 H2O + 6 NADP | cytoplasm | - | PICST_85125 and PICST_80966 | -
SS0465 | C80COA + 3 COA + 3 H2O + 3 NAD + 3 O2 -> 4 ACCOA + 3 H2O2 + 3 H + 3 NADH | cytoplasm | - | PICST_54590 and PICST_55180 and PICST_79854 and PICST_30193 and PICST_32846 and PICST_75424 | -
SS0442 | ACCOA + 5 H + 2 MALCOA + 4 NADPH -> C60 + 2 CO2 + 3 COA + H2O + 4 NADP | cytoplasm | - | PICST_85125 and PICST_80966 | -
SS0443 | ACCOA + 6 H + 2 MALCOA + 4 NADPH -> C60COA + 2 CO2 + 2 COA + 2 H2O + 4 NADP | cytoplasm | - | PICST_85125 and PICST_80966 | -
SS0467 | C60COA + 2 COA + 2 FAD + 2 H2O + 2 NAD -> 3 ACCOA + 2 FADH2 + 2 H + 2 NADH | cytoplasm | - | PICST_54590 and PICST_55180 and PICST_79854 and PICST_30193 and PICST_32846 and PICST_33103 | -
SS0794 | ACCOA + HSER <-> COA + OAHSER | cytoplasm | - | PICST_30795 or PICST_76901 | -
SS0791 | METL + OAHSER -> AC + H + MET | cytoplasm | - | PICST_31162 | -
SS0038 | ATP + H2O + MET -> PI + PPI + SAM | cytoplasm | - | PICST_65158 | -
SS0538 | 0.019 C100COA + 0.115 C120COA + 0.058 C140COA + 0.18 C160COA + 0.078 C161COA + 0.035 C180COA + 0.315 C181COA + 0.094 C182COA + 0.012 C183COA + 0.011 C205COA + 0.01 C220COA + 0.028 C60COA + 0.023 C80COA -> ACOA | cytoplasm | - | - | -
SS0481 | ACOA + GL3P -> 0.01 AGL3P + COA | cytoplasm | - | PICST_45343 or PICST_81897 | -
SS0482 | ACOA + 0.01 AGL3P -> COA + 0.01 PA | cytoplasm | - | PICST_61839 or PICST_77657 | -
SS0493 | H2O + PA -> 0.01 DAG + PI | cytoplasm | - | PICST_67964 | -
SS0495 | DAG + PC -> AGPC + TG | cytoplasm | - | PICST_72946 | -
SS0511 | ACOA + 0.01 AGPC -> COA + 0.01 PC | cytoplasm | - | PICST_89421 | -
SS0496 | H2O + 0.01 PC -> CHO + H + 0.01 PA | cytoplasm | - | PICST_81277 | -
SS0515 | ATP + CHO -> ADP + H + PCHO | cytoplasm | - | PICST_28965 | -
SS0514 | CTP + H + PCHO -> CDPCHO + PPI | cytoplasm | - | PICST_31198 | -
SS0510 | CDPCHO + 0.01 DAG -> CMP + H + 0.01 PC | cytoplasm | - | PICST_40464 | -
SS0520 | H2O + 0.01 PC -> 0.019 C100 + 0.115 C120 + 0.058 C140 + 0.18 C160 + 0.078 C161 + 0.025 C171 + 0.035 C180 + 0.315 C181 + 0.094 C182 + 0.012 C183 + 0.011 C205 + 0.01 C220 + 0.028 C60 + 0.023 C80 + 0.5 G3PC | cytoplasm | - | PICST_33358 | -
SS0433 | C100 + 3 H + MALCOA + 2 NADPH -> C120 + CO2 + COA + H2O + 2 NADP | cytoplasm | - | PICST_85125 and PICST_80966 | -
SS0394 | C140 + 3 H + MALCOA + 2 NADPH -> C160 + CO2 + COA + H2O + 2 NADP | cytoplasm | - | PICST_85125 and PICST_80966 | -
SS0377 | ATP + C160 + COA <-> AMP + C160COA + PPI | cytoplasm | - | PICST_35069 or PICST_55002 or PICST_65071 or PICST_89450 | -
SS0408 | C160COA + 3 H + MALCOA + 2 NADPH -> C180COA + CO2 + COA + H2O + 2 NADP | cytoplasm | - | PICST_85125 and PICST_80966 | -
SS0353 | C180COA + H + NADPH + O2 -> C181COA + 2 H2O + NADP | cytoplasm | - | PICST_70693 | -
SS0354 | C181COA + H + NADPH + O2 -> C182COA + 2 H2O + NADP | cytoplasm | - | PICST_72518 or PICST_81126 | -
SS0355 | C182COA + H + NADPH + O2 -> C183COA + 2 H2O + NADP | cytoplasm | - | - | -
SS0384 | ATP + C183 + COA <-> AMP + C183COA + PPI | cytoplasm | - | PICST_35069 or PICST_55002 or PICST_65071 or PICST_89450 | -
SS0459 | C183COA + 8 COA + 8 H2O + 3 NADPH + 8 NAD + 9 O2 -> 9 ACCOA + 9 H2O2 + 5 H + 8 NADH + 3 NADP | cytoplasm | - | PICST_54590 and PICST_55180 and PICST_79854 and PICST_30193 and PICST_32846 and PICST_75424 | -
SS0383 | ATP + C182 + COA <-> AMP + C182COA + PPI | cytoplasm | - | PICST_35069 or PICST_55002 or PICST_65071 or PICST_89450 | -
SS0456 | C182COA + 8 COA + 8 H2O + 2 NADPH + 8 NAD + 8 O2 -> 9 ACCOA + 8 H2O2 + 6 H + 8 NADH + 2 NADP | cytoplasm | - | PICST_54590 and PICST_55180 and PICST_79854 and PICST_30193 and PICST_32846 and PICST_75424 | -
SS0457 | C182COA + 8 COA + 8 H2O + NADPH + 8 NAD + 7 O2 -> 9 ACCOA + 7 H2O2 + 7 H + 8 NADH + NADP | cytoplasm | - | PICST_54590 and PICST_55180 and PICST_79854 and PICST_30193 and PICST_32846 and PICST_75424 | -
SS0458 | C182COA + 8 COA + 8 H2O + 8 NAD + 6 O2 -> 9 ACCOA + 6 H2O2 + 8 H + 8 NADH | cytoplasm | - | PICST_54590 and PICST_55180 and PICST_79854 and PICST_30193 and PICST_32846 and PICST_75424 | -
SS0382 | ATP + C181 + COA <-> AMP + C181COA + PPI | cytoplasm | - | PICST_35069 or PICST_55002 or PICST_65071 or PICST_89450 | -
SS0454 | C181COA + 8 COA + 8 H2O + NADPH + 8 NAD + 8 O2 -> 9 ACCOA + 8 H2O2 + 7 H + 8 NADH + NADP | cytoplasm | - | PICST_54590 and PICST_55180 and PICST_79854 and PICST_30193 and PICST_32846 and PICST_75424 | -
SS0455 | C181COA + 8 COA + 8 H2O + 8 NAD + 7 O2 -> 9 ACCOA + 7 H2O2 + 8 H + 8 NADH | cytoplasm | - | PICST_54590 and PICST_55180 and PICST_79854 and PICST_30193 and PICST_32846 and PICST_75424 | -
SS0381 | ATP + C180 + COA <-> AMP + C180COA + PPI | cytoplasm | - | PICST_35069 or PICST_55002 or PICST_65071 or PICST_89450 | -
SS0417 | C180COA + 3 H + MALCOA + 2 NADPH -> C200COA + CO2 + COA + H2O + 2 NADP | cytoplasm | - | PICST_85125 and PICST_80966 | -
SS0356 | C200COA + 5 H + 5 NADPH + 5 O2 -> C205COA + 10 H2O + 5 NADP | cytoplasm | - | - | -
SS0386 | ATP + C205 + COA <-> AMP + C205COA + PPI | cytoplasm | - | PICST_35069 or PICST_55002 or PICST_65071 or PICST_89450 | -
SS0461 | C205COA + 9 COA + 9 H2O + 5 NADPH + 9 NAD + 14 O2 -> 10 ACCOA + 14 H2O2 + 4 H + 9 NADH + 5 NADP | cytoplasm | - | PICST_54590 and PICST_55180 and PICST_79854 and PICST_30193 and PICST_32846 and PICST_75424 | -
SS0385 | ATP + C200 + COA <-> AMP + C200COA + PPI | cytoplasm | - | PICST_35069 or PICST_55002 or PICST_65071 or PICST_89450 | -
SS0422 | C200COA + 3 H + MALCOA + 2 NADPH -> C220COA + CO2 + COA + H2O + 2 NADP | cytoplasm | - | PICST_85125 and PICST_80966 | -
SS0387 | ATP + C220 + COA <-> AMP + C220COA + PPI | cytoplasm | - | PICST_35069 or PICST_55002 or PICST_65071 or PICST_89450 | -
SS0425 | C220COA + 3 H + MALCOA + 2 NADPH -> C240COA + CO2 + COA + H2O + 2 NADP | cytoplasm | - | PICST_85125 and PICST_80966 | -
SS0388 | ATP + C240 + COA <-> AMP + C240COA + PPI | cytoplasm | - | PICST_35069 or PICST_55002 or PICST_65071 or PICST_89450 | -
SS0428 | C240COA + 3 H + MALCOA + 2 NADPH -> C260COA + CO2 + COA + H2O + 2 NADP | cytoplasm | - | PICST_85125 and PICST_80966 | -
SS0389 | ATP + C260 + COA <-> AMP + C260COA + PPI | cytoplasm | - | PICST_35069 or PICST_55002 or PICST_65071 or PICST_89450 | -
SS0464 | C260COA + 12 COA + 12 H2O + 12 NAD + 12 O2 -> 13 ACCOA + 12 H2O2 + 12 H + 12 NADH | cytoplasm | - | PICST_54590 and PICST_55180 and PICST_79854 and PICST_30193 and PICST_32846 and PICST_75424 | -
SS0478 | C260COA + 12 COA + 12 FAD + 12 H2O + 12 NAD -> 13 ACCOA + 12 FADH2 + 12 H + 12 NADH | cytoplasm | - | PICST_54590 and PICST_55180 and PICST_79854 and PICST_30193 and PICST_32846 and PICST_33103 | -
SS0463 | C240COA + 11 COA + 11 H2O + 11 NAD + 11 O2 -> 12 ACCOA + 11 H2O2 + 11 H + 11 NADH | cytoplasm | - | PICST_54590 and PICST_55180 and PICST_79854 and PICST_30193 and PICST_32846 and PICST_75424 | -
SS0477 | C240COA + 11 COA + 11 FAD + 11 H2O + 11 NAD -> 12 ACCOA + 11 FADH2 + 11 H + 11 NADH | cytoplasm | - | PICST_54590 and PICST_55180 and PICST_79854 and PICST_30193 and PICST_32846 and PICST_33103 | -
SS0462 | C220COA + 10 COA + 10 H2O + 10 NAD + 10 O2 -> 11 ACCOA + 10 H2O2 + 10 H + 10 NADH | cytoplasm | - | PICST_54590 and PICST_55180 and PICST_79854 and PICST_30193 and PICST_32846 and PICST_75424 | -
SS0476 | C220COA + 10 COA + 10 FAD + 10 H2O + 10 NAD -> 11 ACCOA + 10 FADH2 + 10 H + 10 NADH | cytoplasm | - | PICST_54590 and PICST_55180 and PICST_79854 and PICST_30193 and PICST_32846 and PICST_33103 | -
SS0460 | C200COA + 9 COA + 9 H2O + 9 NAD + 9 O2 -> 10 ACCOA + 9 H2O2 + 9 H + 9 NADH | cytoplasm | - | PICST_54590 and PICST_55180 and PICST_79854 and PICST_30193 and PICST_32846 and PICST_75424 | -
SS0475 | C200COA + 9 COA + 9 FAD + 9 H2O + 9 NAD -> 10 ACCOA + 9 FADH2 + 9 H + 9 NADH | cytoplasm | - | PICST_54590 and PICST_55180 and PICST_79854 and PICST_30193 and PICST_32846 and PICST_33103 | -
SS0453 | C180COA + 8 COA + 8 H2O + 8 NAD + 8 O2 -> 9 ACCOA + 8 H2O2 + 8 H + 8 NADH | cytoplasm | - | PICST_54590 and PICST_55180 and PICST_79854 and PICST_30193 and PICST_32846 and PICST_75424 | -
SS0474 | C180COA + 8 COA + 8 FAD + 8 H2O + 8 NAD -> 9 ACCOA + 8 FADH2 + 8 H + 8 NADH | cytoplasm | - | PICST_54590 and PICST_55180 and PICST_79854 and PICST_30193 and PICST_32846 and PICST_33103 | -
SS0447 | C160COA + 7 COA + 7 H2O + 7 NAD + 7 O2 -> 8 ACCOA + 7 H2O2 + 7 H + 7 NADH | cytoplasm | - | PICST_54590 and PICST_55180 and PICST_79854 and PICST_30193 and PICST_32846 and PICST_75424 | -
SS0472 | C160COA + 7 COA + 7 FAD + 7 H2O + 7 NAD -> 8 ACCOA + 7 FADH2 + 7 H + 7 NADH | cytoplasm | - | PICST_54590 and PICST_55180 and PICST_79854 and PICST_30193 and PICST_32846 and PICST_33103 | -
SS0527 | C160COA + H + SER -> CO2 + COA + DHSPH | cytoplasm | - | PICST_84331 and PICST_90811 | -
SS0522 | DHSPH + H + NADPH -> NADP + SPH | cytoplasm | - | - | -
SS0521 | H + NADPH + O2 + SPH -> 2 H2O + NADP + PSPH | cytoplasm | - | PICST_77904 | -
SS0529 | ATP + PSPH -> ADP + H + PHSP | cytoplasm | - | PICST_54239 | -
SS0523 | PHSP -> C16AE + PETHM | cytoplasm | - | PICST_87778 | -
SS0519 | CTP + H + PETHM -> CDPETN + PPI | cytoplasm | - | PICST_76493 | -
SS0517 | CDPETN + 0.01 DAG <-> CMP + H + 0.01 PE | cytoplasm | - | PICST_40464 | -
SS0483 | 0.01 PE + SAM -> H + 0.01 PMME + SAH | cytoplasm | - | PICST_57055 | -
SS0484 | 0.01 PMME + SAM -> H + 0.01 PDME + SAH | cytoplasm | - | - | -
SS0485 | 0.01 PDME + SAM -> 0.01 PC + SAH | cytoplasm | - | - | -
SS0526 | H2O + PHSP -> PI + PSPH | cytoplasm | - | PICST_28253 | -
SS0524 | H + NADPH + O2 + SPH -> H2O + NADP + PSPH | cytoplasm | - | PICST_77904 | -
SS0528 | ATP + SPH -> ADP + DHSP + H | cytoplasm | - | PICST_54239 | -
SS0525 | DHSP + H2O -> PI + SPH | cytoplasm | - | PICST_28253 | -
SS0531 | ACOA + SPH -> CER2 + COA | cytoplasm | - | PICST_32904 or PICST_45900 | -
SS0532 | CER2 + H + NADPH + O2 -> CER3 + H2O + NADP | cytoplasm | - | PICST_42944 | -
SS0534 | CER3 + PINS -> IPC | cytoplasm | - | PICST_91106 | -
SS0535 | GDPMAN + IPC -> MIPC | cytoplasm | - | PICST_83423 | -
SS0536 | MIPC + PINS -> MIP2C | cytoplasm | - | PICST_78790 | -
SS0533 | CER2 -> CER1 + 2 H | cytoplasm | - | PICST_77904 | -
SS0537 | CER1 + UDPG -> GCYLCR + UDP | cytoplasm | - | PICST_34303 | -
SS0530 | DHSP -> C16A + PETHM | cytoplasm | - | PICST_87778 | -
SS0406 | C160 + 3 H + MALCOA + 2 NADPH -> C180 + CO2 + COA + H2O + 2 NADP | cytoplasm | - | PICST_85125 and PICST_80966 | -
SS0415 | C180 + 3 H + MALCOA + 2 NADPH -> C200 + CO2 + COA + H2O + 2 NADP | cytoplasm | - | PICST_85125 and PICST_80966 | -
SS0420 | C200 + 3 H + MALCOA + 2 NADPH -> C220 + CO2 + COA + H2O + 2 NADP | cytoplasm | - | PICST_85125 and PICST_80966 | -
SS0423 | C220 + 3 H + MALCOA + 2 NADPH -> C240 + CO2 + COA + H2O + 2 NADP | cytoplasm | - | PICST_85125 and PICST_80966 | -
SS0426 | C240 + 3 H + MALCOA + 2 NADPH -> C260 + CO2 + COA + H2O + 2 NADP | cytoplasm | - | PICST_85125 and PICST_80966 | -
SS0418 | C180 + 8 H + MALCOA + 7 NADPH + 5 O2 -> C205 + CO2 + COA + 11 H2O + 7 NADP | cytoplasm | - | PICST_85125 and PICST_80966 | -
SS0409 | C160 + 4 H + MALCOA + 3 NADPH + O2 -> C181 + CO2 + COA + 3 H2O + 3 NADP | cytoplasm | - | PICST_85125 and PICST_80966 | -
SS0411 | C160 + 5 H + MALCOA + 4 NADPH + 2 O2 -> C182 + CO2 + COA + 5 H2O + 4 NADP | cytoplasm | - | PICST_85125 and PICST_80966 | -
SS0413 | C160 + 6 H + MALCOA + 5 NADPH + 3 O2 -> C183 + CO2 + COA + 7 H2O + 5 NADP | cytoplasm | - | PICST_85125 and PICST_80966 | -
SS0397 | C140 + 4 H + MALCOA + 3 NADPH + O2 -> C161 + CO2 + COA + 3 H2O + 3 NADP | cytoplasm | - | PICST_85125 and PICST_80966 | -
SS0380 | ATP + C171 + COA <-> AMP + C171COA + PPI | cytoplasm | - | PICST_35069 or PICST_55002 or PICST_65071 or PICST_89450 | -
SS0451 | C171COA + 7 COA + 7 H2O + NADPH + 7 NAD + 7 O2 -> 7 ACCOA + 7 H2O2 + 6 H + 7 NADH + NADP + PPCOA | cytoplasm | - | PICST_54590 and PICST_55180 and PICST_79854 and PICST_30193 and PICST_32846 and PICST_75424 | -
SS0399 | 20 H + 7 MALCOA + 14 NADPH + PPCOA -> C170 + 7 CO2 + 8 COA + 6 H2O + 14 NADP | cytoplasm | - | PICST_85125 and PICST_80966 | -
SS0379 | ATP + C170 + COA <-> AMP + C170COA + PPI | cytoplasm | - | PICST_35069 or PICST_55002 or PICST_65071 or PICST_89450 | -
SS0352 | C170COA + H + NADPH + O2 -> C171COA + 2 H2O + NADP | cytoplasm | - | PICST_70693 | -
SS0452 | C171COA + 7 COA + 7 H2O + 7 NAD + 6 O2 -> 7 ACCOA + 6 H2O2 + 7 H + 7 NADH + PPCOA | cytoplasm | - | PICST_54590 and PICST_55180 and PICST_79854 and PICST_30193 and PICST_32846 and PICST_75424 | -
SS0401 | 21 H + 7 MALCOA + 14 NADPH + PPCOA -> C170COA + 7 CO2 + 7 COA + 7 H2O + 14 NADP | cytoplasm | - | PICST_85125 and PICST_80966 | -
SS0450 | C170COA + 6 COA + 6 H2O + 6 NAD + 6 O2 -> 7 ACCOA + 6 H2O2 + 6 H + 6 NADH + PPCOA | cytoplasm | - | PICST_54590 and PICST_55180 and PICST_79854 and PICST_30193 and PICST_32846 and PICST_75424 | -
SS0402 | 21 H + 7 MALCOA + 15 NADPH + O2 + PPCOA -> C171 + 7 CO2 + 8 COA + 8 H2O + 15 NADP | cytoplasm | - | PICST_85125 and PICST_80966 | -
SS0405 | 22 H + 7 MALCOA + 15 NADPH + O2 + PPCOA -> C171COA + 7 CO2 + 7 COA + 9 H2O + 15 NADP | cytoplasm | - | PICST_85125 and PICST_80966 | -
SS0473 | C170COA + 6 COA + 6 FAD + 6 H2O + 6 NAD -> 7 ACCOA + 6 FADH2 + 6 H + 6 NADH + PPCOA | cytoplasm | - | PICST_54590 and PICST_55180 and PICST_79854 and PICST_30193 and PICST_32846 and PICST_33103 | -
SS0432 | C80 + 3 H + MALCOA + 2 NADPH -> C100 + CO2 + COA + H2O + 2 NADP | cytoplasm | - | PICST_85125 and PICST_80966 | -
SS0518 | G3PC + H2O -> CHO + GL3P + H | cytoplasm | - | PICST_35844 | -
SS0486 | GL3P + H2O -> GL + PI | cytoplasm | - | PICST_42440 | -
SS0487 | ATP + GL -> ADP + GL3P + H | cytoplasm | - | PICST_66162 | -
SS0489 | GL + NADP -> GLYN + H + NADPH | cytoplasm | - | PICST_63050 | -
SS0494 | ATP + GLYN -> ADP + DHAP + H | cytoplasm | - | PICST_31117 or PICST_53027 or PICST_57462 | -
SS0223 | F1P <-> DHAP + GLYAL | cytoplasm | - | PICST_85951 | -
SS0231 | DHAP -> MTHGXL + PI | cytoplasm | - | - | -
SS0307 | H + MTHGXL + NADPH -> LLALD + NADP | cytoplasm | - | PICST_72153 | -
SS0314 | MTHGXL + RGT -> LGT | cytoplasm | - | PICST_64811 | -
SS0313 | H2O + LGT -> DLAC + H + RGT | cytoplasm | - | PICST_31656 | -
SS0277 | FALD + NAD + RGT <-> FGT + H + NADH | cytoplasm | - | PICST_29252 | -
SS0278 | FGT + H2O <-> FOR + H + RGT | cytoplasm | - | PICST_65460 | -
SS0225 | FOR + NAD -> CO2 + NADH | cytoplasm | - | PICST_33765 or PICST_47526 or PICST_91526 | -
SS0479 | DHAP + H + NADH -> GL3P + NAD | cytoplasm | - | PICST_83071 or PICST_90446 | -
SS0488 | ACOA + DHAP -> 0.01 AT3P2 + COA | cytoplasm | - | PICST_81897 or PICST_45343 | -
SS0577 | DHAP + IASP -> 2 H2O + PI + QULN | cytoplasm | - | - | -
SS0597 | 2 H + PRPP + QULN -> CO2 + NAMN + PPI | cytoplasm | - | PICST_36541 | -
SS0596 | ATP + H + NAMN -> DMNAD + PPI | cytoplasm | - | PICST_81173 | -
SS0591 | ATP + DMNAD + NH3 -> AMP + H + NAD + PPI | cytoplasm | - | PICST_40885 | -
SS0592 | ATP + DMNAD + GLN + H2O -> AMP + GLU + NAD + PPI | cytoplasm | - | PICST_40885 | -
SS0256 | GLU + H -> CO2 + GABA | cytoplasm | - | PICST_40180 or PICST_55334 or PICST_87778 | -
SS0565 | ATP + DHPT + GLU -> ADP + DHF + H + PI | cytoplasm | - | - | -
SS0564 | DHF + H + NADPH -> NADP + THF | cytoplasm | - | PICST_38512 or PICST_60284 or PICST_82622 | -
SS0787 | GLU + H2O + NAD -> AKG + H + NADH + NH3 | cytoplasm | - | PICST_78004 | -
SS0788 | AKG + H + NADPH + NH3 -> GLU + H2O + NADP | cytoplasm | - | PICST_82969 | -
SS0789 | AKG + GLN + H + NADH -> 2 GLU + NAD | cytoplasm | - | PICST_87428 | -
SS0499 | GLYAL + H + NADPH -> GL + NADP | cytoplasm | - | PICST_29079 or PICST_45137 or PICST_31312 or PICST_34588 | -
SS0501 | CTP + H + 0.01 PA <-> 0.01 CDPDG + PPI | cytoplasm | - | PICST_78259 | -
SS0053 | 0.01 CDPDG + SER <-> CMP + H + 0.01 PS | cytoplasm | - | PICST_51913 | -
SS0503 | H + 0.01 PS -> CO2 + 0.01 PE | cytoplasm | - | PICST_40695 | -
SS0293 | 0.01 CDPDG + MYOI -> CMP + H + 0.01 PINS | cytoplasm | - | PICST_28132 | -
SS0298 | ATP + 0.01 PINS -> ADP + H + 0.01 PINSP | cytoplasm | - | PICST_49430 or PICST_42745 or PICST_33151 | -
SS0299 | ATP + 0.01 PINSP -> ADP + H + 0.01 PINSBP | cytoplasm | - | PICST_59054 | -
SS0300 | ATP + 0.01 PINS -> ADP + H + 0.01 PINS4P | cytoplasm | - | PICST_49430 or PICST_79239 | -
SS0297 | ATP + 0.01 PINS4P -> ADP + 0.01 D45PI + H | cytoplasm | - | PICST_64487 | -
SS0296 | 0.01 D45PI + H2O -> 0.01 DAG + 6 H + TPI | cytoplasm | - | PICST_42966 | -
SS0497 | ACOA + 0.01 DAG -> COA + 0.01 TG | cytoplasm | - | - | -
SS0498 | H2O + 0.01 TG -> 0.019 C100 + 0.115 C120 + 0.058 C140 + 0.18 C160 + 0.078 C161 + 0.035 C180 + 0.315 C181 + 0.094 C182 + 0.012 C183 + 0.011 C205 + 0.01 C220 + 0.028 C60 + 0.023 C80 + 0.01 DAG | cytoplasm | - | PICST_60390 or PICST_78871 or PICST_80311 | -
SS0294 | H2O + TPI -> MYOBISPI + PI | cytoplasm | - | PICST_58872 or PICST_82710 | -
SS0505 | H2O + MYOBISPI -> MYOIP + PI | cytoplasm | - | - | -
SS0506 | H2O + MYOIP -> MYOI + PI | cytoplasm | - | - | -
SS0295 | MYOI + NAD -> H + KEMYOI + NADH | cytoplasm | - | PICST_64256 or PICST_78306 | -
SS0507 | PINS -> DAG + H + MYOCYPI | cytoplasm | - | PICST_70308 | -
SS0509 | ATP + PA -> ADP + DAGPY | cytoplasm | - | - | -
SS0508 | DAGPY + H2O -> H + PA + PI | cytoplasm | - | - | -
SS0468 | C80COA + 3 COA + 3 FAD + 3 H2O + 3 NAD -> 4 ACCOA + 3 FADH2 + 3 H + 3 NADH | cytoplasm | - | PICST_54590 and PICST_55180 and PICST_79854 and PICST_30193 and PICST_32846 and PICST_33103 | -
SS0449 | C161COA + 7 COA + 7 H2O + 7 NAD + 6 O2 -> 8 ACCOA + 6 H2O2 + 7 H + 7 NADH | cytoplasm | - | PICST_54590 and PICST_55180 and PICST_79854 and PICST_30193 and PICST_32846 and PICST_75424 | -
SS0446 | C140COA + 6 COA + 6 H2O + 6 NAD + 6 O2 -> 7 ACCOA + 6 H2O2 + 6 H + 6 NADH | cytoplasm | - | PICST_54590 and PICST_55180 and PICST_79854 and PICST_30193 and PICST_32846 and PICST_75424 | -
SS0471 | C140COA + 6 COA + 6 FAD + 6 H2O + 6 NAD -> 7 ACCOA + 6 FADH2 + 6 H + 6 NADH | cytoplasm | - | PICST_54590 and PICST_55180 and PICST_79854 and PICST_30193 and PICST_32846 and PICST_33103 | -
SS0445 | C120COA + 5 COA + 5 H2O + 5 NAD + 5 O2 -> 6 ACCOA + 5 H2O2 + 5 H + 5 NADH | cytoplasm | - | PICST_54590 and PICST_55180 and PICST_79854 and PICST_30193 and PICST_32846 and PICST_75424 | -
SS0470 | C120COA + 5 COA + 5 FAD + 5 H2O + 5 NAD -> 6 ACCOA + 5 FADH2 + 5 H + 5 NADH | cytoplasm | - | PICST_54590 and PICST_55180 and PICST_79854 and PICST_30193 and PICST_32846 and PICST_33103 | -
SS0444 | C100COA + 4 COA + 4 H2O + 4 NAD + 4 O2 -> 5 ACCOA + 4 H2O2 + 4 H + 4 NADH | cytoplasm | - | PICST_54590 and PICST_55180 and PICST_79854 and PICST_30193 and PICST_32846 and PICST_75424 | -
SS0469 | C100COA + 4 COA + 4 FAD + 4 H2O + 4 NAD -> 5 ACCOA + 4 FADH2 + 4 H + 4 NADH | cytoplasm | - | PICST_54590 and PICST_55180 and PICST_79854 and PICST_30193 and PICST_32846 and PICST_33103 | -
SS0142 | ALA + OMVAL -> PYR + VAL | cytoplasm | - | PICST_28702 or PICST_89470 | -
SS0607 | H2O + METTHF + OMVAL -> AKP + THF | cytoplasm | - | PICST_38073 | -
SS0122 | H + INDPYR -> CO2 + IDACAL | cytoplasm | - | PICST_62095 | -
SS0168 | H + IDACAL + NADH -> INDETH + NAD | cytoplasm | - | PICST_68558 or PICST_29079 or PICST_31312 | -
SS0169 | H + IDACAL + NADPH -> INDETH + NADP | cytoplasm | - | PICST_29079 or PICST_45137 | -
SS0135 | 4HPP + O2 -> CO2 + HOMOGEN | cytoplasm | - | PICST_46345 | -
SS0137 | HOMOGEN + O2 -> H + MACAC | cytoplasm | - | PICST_54624 | -
SS0138 | MACAC -> FUACAC | cytoplasm | - | - | -
SS0136 | FUACAC + H2O -> ACTAC + FUM + H | cytoplasm | - | - | -
SS0269 | FUM + H2O -> MAL | cytoplasm | - | PICST_85745 or PICST_74587 | -
SS0692 | ASUC <-> AMP + FUM | cytoplasm | - | PICST_84718 | -
SS0103 | H + PHPYR -> CO2 + PHAL | cytoplasm | - | PICST_62095 | -
SS0101 | H2O + NAD + PHAL -> 2 H + NADH + PAC | cytoplasm | - | PICST_28221 | -
SS0079 | H2O + HISOLP -> HISOL + PI | cytoplasm | - | PICST_33066 | -
SS0078 | H2O + HISOL + 2 NAD -> HIS + 3 H + 2 NADH | cytoplasm | - | PICST_89228 | -
SS0593 | H + NICA + PRPP -> NAMN + PPI | cytoplasm | - | PICST_87669 | -